Organism: Clostridium botulinum (strain Kyoto / Type A2)

Member: N-acetylmuramic acid 6-phosphate etherase, gene murQ (CLM_1520), UniProt C1FLJ7, EC 4.2.1.126
  N-acetyl-D-muramate 6-phosphate + H2O = N-acetyl-D-glucosamine 6-phosphate + (R)-lactate [RHEA:26410]
  Function: Specifically catalyzes the cleavage of the D-lactyl ether substituent of MurNAc 6-phosphate, producing GlcNAc 6-phosphate and D-lactate.
  Evidence for the pathway: by sequence model

Pathway: N-acetylmuramate degradation (amino-sugar metabolism) in Clostridium botulinum (strain Kyoto / Type A2).
